MNXR96750: Citrate transport via sodium symport (1:3)

Reaction: citrate (MNXM1107752) [side 1] + 3 Na(+) (MNXM27) [side 1] = citrate (MNXM1107752) [side 2] + 3 Na(+) (MNXM27) [side 2]
Mass and charge balanced. Transport between compartments.
Compounds:
- citrate (MNXM1107752; chebi:16947), C6H5O7, charge -3, SMILES O=C([O-])CC(O)(CC(=O)[O-])C(=O)[O-]
- Na(+) (MNXM27; chebi:29101), Na, charge 1, SMILES [Na+]

The same reaction in each source database:
- BiGG CITt4_3 (Citrate transport via sodium symport (1:3)): Citrate [cytosol] + 3 Sodium [cytosol] = Citrate [extracellular] + 3 Sodium [extracellular]
- SABIO-RK 15520#1 (15520): 3 Na+ [inside] + Citrate [inside] <=> 3 Na+ [outside] + Citrate [outside]
- VMH HMR_5996: 3 Sodium [extracellular] + Citrate [extracellular] => 3 Sodium [cytosol] + Citrate [cytosol]
